MNXR205045: reaction in the MetaNetX namespace

Reaction: (5Z,8Z,11Z)-eicosatrienoate [side 1] = (5Z,8Z,11Z)-eicosatrienoate [side 2]
Mass and charge balanced. Transport between compartments.
Compounds:
- (5Z,8Z,11Z)-eicosatrienoate (MNXM735122; chebi:78043), C20H33O2, charge -1, SMILES CCCCCCCC/C=C\C/C=C\C/C=C\CCCC(=O)[O-]

The same reaction in each source database:
- VMH HMR_0304: 5Z,8Z,11Z-Eicosatrienoic Acid [extracellular] => 5Z,8Z,11Z-Eicosatrienoic Acid [cytosol]
- VMH HMR_9782: 5Z,8Z,11Z-Eicosatrienoic Acid [lysosome] => 5Z,8Z,11Z-Eicosatrienoic Acid [cytosol]
